SBML model, repository wikipathways/sr24-curation: Heme biosynthesis

Publication: PMID 1451437

Metabolic Process The enzymatic process that produces heme is properly called porphyrin synthesis, as all the intermediates are tetrapyrroles that are chemically classified are porphyrins. The process is highly conserved across biology. In humans, this pathway serves almost exclusively to form heme. In other species, it also produces similar substances such as cobalamin (vitamin B12).
The pathway is initiated by the synthesis of D-Aminolevulinic acid (dALA or δALA) from the amino acid glycine and succinyl-CoA from the citric acid cycle (Krebs cycle). The rate-limiting enzyme responsible for this reaction, ALA synthase, is strictly regulated by intracellular iron levels and heme concentration. A low-iron level, e.g., in iron deficiency, leads to decreased porphyrin synthesis, which prevents accumulation of the toxic intermediates. This mechanism is of therapeutic importance: infusion of heme arginate or hematin can abort attacks of porphyria in patients with an inborn error of metabolism of this process, by reducing transcription of ALA synthase.
The organs mainly involved in heme synthesis are the liver and the bone marrow, although every cell requires heme to function properly. Heme is seen as an intermediate molecule in catabolism of haemoglobin in the process of bilirubin metabolism.
Source: Wikipedia http://en.wikipedia.org/wiki/Heme
[LINE:a0113] Curved connections are not supported. [ARROW:a2adf] Curved connections are not supported. [ARROW:a383f] Curved connections are not supported. [ARROW:a86f8] Curved connections are not supported. [ARROW:ab3e9] Curved connections are not supported. [ARROW:ada86] Curved connections are not supported. [ARROW:bcfc0] Curved connections are not supported. [LINE:c00a3] Curved connections are not supported. [ARROW:cc7d5] Curved connections are not supported. [LINE:d3bbc] Curved connections are not supported. [LINE:def97] Curved connections are not supported. [LINE:e4a2e] Curved connections are not supported. [ARROW:fa447] Curved connections are not supported.


Species
- FECH: symbol species_0; initial 0; GeneID 2235
- protoporphyrin IX: symbol species_1; initial 0; cas 553-12-8
- CPOX: symbol species_2; initial 0; GeneID 1371
- ALAS2: symbol species_3; initial 0; GeneID 212
- UROD: symbol species_4; initial 0; GeneID 7389
- H2O2: symbol species_5; initial 0; HMDB HMDB0003125
- O2: symbol species_6; initial 0; HMDB HMDB0001377
- hydroxymethylbilane: symbol species_7; initial 0; CHEBI:16645
- protoheme: symbol species_8; initial 0; cas 14875-96-8
- HMBS: symbol species_9; initial 0; GeneID 3145
- CoA: symbol species_10; initial 0; HMDB HMDB0001423
- succinyl-CoA: symbol species_11; initial 0; HMDB HMDB0001022
- Glycine: symbol species_12; initial 0; HMDB HMDB0000123
- uroporphyrinogen III: symbol species_13; initial 0; cas 1976-85-8
- ALAD: symbol species_14; initial 0; GeneID 210
- CO2: symbol species_15; initial 0; HMDB HMDB0001967
- b51ed: symbol species_16; initial 0
- Fe2+: symbol species_17; initial 0; PubChem 27284
- H2O: symbol species_18; initial 0; HMDB HMDB0002111
- protoporphyrinogen IX: symbol species_19; initial 0
- Porphobilinogen: symbol species_20; initial 0; HMDB HMDB0000245
- d6a95: symbol species_21; initial 0
- H2O: symbol species_22; initial 0; HMDB HMDB0002111
- NH3: symbol species_23; initial 0; HMDB HMDB0000051
- porphobilinogen: symbol species_24; initial 0; cas 487-90-1
- CO2: symbol species_25; initial 0; HMDB HMDB0001967
- delta-aminolevulinate: symbol species_26; initial 0
- H+: symbol species_27; initial 0; PubChem 1038
- ALAS1: symbol species_28; initial 0; GeneID 211
- coproporphyrinogen III: symbol species_29; initial 0; cas 2624-63-7
- d103a: symbol species_30; initial 0
- PPOX: symbol species_31; initial 0; GeneID 5498
- UROS: symbol species_32; initial 0; GeneID 7390
- aab29: symbol species_33; initial 0

Reactions
1. b0495 (biochemical reaction): uroporphyrinogen III => coproporphyrinogen III + CO2 (species_25)
   catalyst: UROD
2. a6b7b (biochemical reaction): protoporphyrin IX + Fe2+ => protoheme + H+
   catalyst: FECH
3. e2071 (biochemical reaction): protoporphyrinogen IX + O2 => protoporphyrin IX + H2O2
   catalyst: PPOX
4. e81fa (biochemical reaction): coproporphyrinogen III + O2 => protoporphyrinogen IX + CO2 (species_25)
   catalyst: CPOX
5. d64e8 (biochemical reaction): delta-aminolevulinate + delta-aminolevulinate => porphobilinogen + H2O (species_18)
   catalyst: ALAD
6. a7a61 (biochemical reaction): d103a => delta-aminolevulinate + b51ed
   catalyst: d6a95
7. eb348 (biochemical reaction): hydroxymethylbilane => uroporphyrinogen III + H2O (species_18)
   catalyst: UROS
8. bacc2 (biochemical reaction): porphobilinogen + aab29 => hydroxymethylbilane + NH3
   catalyst: HMBS